EC 3.4.21.107: peptidase Do (BRENDA) (part 3 of 5)
Reaction: acts on substrates that are at least partially unfolded. The cleavage site P1 residue is normally between a pair of hydrophobic residues, such as Val-/-Val
Localisation in Homo sapiens: cytoplasm (especially close to microvilli that characterizes the plasma membrane of syncytiotrophoblast cells, or in the extracytoplasmic space of the stroma of placental villi between the collagen fibers and on collagen fibers themselves) [De Luca 2004]; extracellular (constitutive secretion from mast cells unaffected by degranulating compounds) [Gilicze 2007]; microtubule (HtrA1 is localized to microtubules in both interphase and mitotic cells) [Chien 2009a]; centrosome (intracellular HtrA1 associates with centrosomes) [Chien 2009b]; microtubule (intracellular HtrA1 associates with newly polymerized microtubules) [Chien 2009b]; endoplasmic reticulum [Shiga 2011]; cytoplasm [Campioni 2010]; extracellular [Campioni 2010]; cytoplasmic membrane (isoform HTRA1) [Clausen 2011]; mitochondrion (isoform HTRA2) [Clausen 2011]
Source tissue in Homo sapiens: colon (alternative splice form lacing exons 3 and 7) [Clausen 2002]; fibroblast [Clausen 2002, Shiga 2011]; kidney (alternative splice form lacing exons 3 and 7) [Clausen 2002]; thyroid gland (alternative splice form lacing exons 3 and 7) [Clausen 2002]; placenta (first and third trimester (5-14 weeks and 28-40 weeks respectively)) [De Luca 2004]; fibroblast (synovial, main source of secreted enzyme) [Grau 2006]; synovial fluid (elevated synovial HtrA1 levels in fluids obtained from rheumatoid and osteoarthritis patients) [Grau 2006]; synovium [Grau 2006]; gastric cancer cell (high HtrA1 expression levels) [Chien 2006]; OV-202 cell (low endogenous HtrA1 level) [Chien 2006]; ovary cancer cell (high HtrA1 expression levels) [Chien 2006]; cell culture (mast cells) [Gilicze 2007]; commercial preparation (recombinant HtrA) [Gilicze 2007]; mast cell (from cord blood, expression and enzyme content analysis, the enzyme is constitutively released from mast cells, overview) [Gilicze 2007]; HeLa cell [Balakrishnan 2009, Chien 2009b]; endometrial cancer cell [Narkiewicz 2009]; primary cell [Narkiewicz 2009]; epithelial ovarian cancer cell [He 2010]; SKOV-3 cell [He 2010, Chien 2009a, Chien 2009b, Campioni 2010]; TOV-21G cell [He 2010, Campioni 2010]; retinal pigment epithelium [An 2010, Yang 2010]; secretion [An 2010]; articular cartilage [Chamberland 2009]; chondrocyte (primary chondrocyte) [Urano 2010]; OV-202 cell [Chien 2009a, Chien 2009b]; A-2780 cell [Chien 2009b, Campioni 2010]; placenta [Yang 2010]; BEAS-2B cell [Beleford 2010]; EKVX cell [Beleford 2010]; H-650 cell [Beleford 2010]; H-69AR cell [Beleford 2010]; H-82 cell [Beleford 2010]; HCC-2935 cell [Beleford 2010]; HCC-4006 cell [Beleford 2010]; HCC-827 cell [Beleford 2010]; HOP-62 cell [Beleford 2010]; lung cancer cell (primary cell) [Beleford 2010]; NCI-H526 cell [Beleford 2010]; brain [Sanz Munoz 2018]; SK-N-SH cell [Sanz Munoz 2018]
Post-translational modification in Homo sapiens: proteolytic modification (HtrA1 activation by limited autoproteolysis, not of mutant S328A) [Chien 2006]
Variants in Homo sapiens: downregulation of HtrA1 inovarian cancer attenuates cisplatin- and paclitaxel-induced cytotoxicity, while overexpression of HtrA1 enhances cisplatin- and paclitaxel-induced cytotoxicity [Chien 2006]; S328A (site-directed mutagenesis, catalytically inactive mutant HtrA1) [Chien 2006]; HTRA1 rs11200638 gene polymorphisms confer a 10.1fold risk of age-related macular degeneration disease in the Hungarian population [Losonczy 2011]; the single nucleotide polymorphisms rs2672598, rs1049331, and rs2293870 in the HRTA1 gene are associated with age-related macular degeneration [Andreoli 2009]; high-temperature requirement A-1 gene promoter polymorphism (G512A) is associated with age-related macular degeneration [Tang 2009]; S328A (active site mutant) [Chamberland 2009]; a genetic variation (-625G>A, rs11200638) at the HTRA1 gene promoter locus is associated with spinal disc degeneration [Urano 2010]; mutations in the HTRA1 gene cause a hereditary cerebral small-vessel disease, cerebral autosomal recessive arteriopathy with subcortical infarcts and leukoencephalopathy [Shiga 2011]; S328A (the mutation abolishes protease activity in HTRA1) [Shiga 2011]; S328A (enzymatically inactive) [Campioni 2010]; S326A (mutation in active site, inactive) [Kummari 2019]
Subunits in Homo sapiens: x * 35000, recombinant wild-type and mutant enzyme, SDS-PAGE [Chien 2006]; x * 42000, SDS-PAGE [Beleford 2010]; x * 70000, about 70000 kDa, GST-tagged enzyme, SDS-PAGE [Campioni 2010]; trimer [Clausen 2011]; trimer (3 * 36000, calculated from sequence) [Kummari 2019]
Molecular weight in Homo sapiens: 35000 Da (x * 35000, recombinant wild-type and mutant enzyme, SDS-PAGE) [Chien 2006]; 50000 Da (SDS-PAGE) [Narkiewicz 2009]; 42000 Da (x * 42000, SDS-PAGE) [Beleford 2010]; 70000 Da (x * 70000, about 70000 kDa, GST-tagged enzyme, SDS-PAGE) [Campioni 2010]; 120000 Da (gel fitration) [Kummari 2019]
pH optimum in Homo sapiens: 8.5 (assay at) [Grau 2006]
Temperature optimum in Homo sapiens: 37 °C (assay at) [Grau 2006]
Thermal stability in Homo sapiens: 58 °C (melting temperature, wild-type and mutant S326A) [Kummari 2019]
Cloning in Homo sapiens: gene htrA, expression of His-tagged HtrA1 lacking the N-terminal insulin-like growth factor-binding protein and serine protease inhibitor domain in Escherichia coli [Grau 2006]; gene htrA, overexpression of wild-type and mutant enzymes in SKOV3 cells or OV202 cells [Chien 2006]; expressed in Escherichia coli BL21(DE3) cells [Chamberland 2009]; expressed in Escherichia coli [Chien 2009a]; expressed in Escherichia coli BL21 cells [Campioni 2010]
Purification in Homo sapiens: recombinant His-tagged HtrA1 lacking the N-terminal insulin-like growth factor-binding protein and serine protease inhibitor domain from Escherichia coli by affinity chromatography [Grau 2006]; Ni-NTA column chromatography [Chamberland 2009]; glutathione-Sepharose bead chromatography [Campioni 2010]
Application in Homo sapiens: medicine (increased expression of HtrA1 in the human placenta in the third trimester of gestation, especially in the outer layer forming the syncytiotrophoblast) [De Luca 2004]; medicine (HTRA1 is involved in osteoarthritis) [Urano 2010]; medicine (HtrA is an antigen for serum immunglobulin G during Chlamydia trachomatis sexually transmitted infection, but is not associated with pathology) [Huston 2010]; medicine (cigarette smokeinduced methylation of HtrA3 can contribute to the etiology of chemoresistant disease in smoking-related lung cancer) [Beleford 2010]; medicine (human isoform HTRA1 degrades aggregated and fibrillar tau, a protein that is critically involved in various neurological disorders. Neuronal cells and patient brains accumulate less tau, neurofibrillary tangles, and neuritic plaques, respectively, when HTRA1 is expressed at elevated levels. HTRA1 mRNA and HTRA1 activity are up-regulated in response to elevated tau concentrations) [Tennstaedt 2012]
Names used in Homo sapiens: HtrA [Clausen 2002, Gilicze 2007, Huston 2010]; HtrA1 [De Luca 2004, Grau 2006, Balakrishnan 2009, Narkiewicz 2009, Losonczy 2011, Andreoli 2009, Tang 2009, He 2010, An 2010, Chamberland 2009, Urano 2010, Chien 2009a, Chien 2009b, Yang 2010, Shiga 2011, Campioni 2010, Tennstaedt 2012, Poepsel 2015]; serine protease HtrA1 [Chien 2006]; HTRA serine peptidase 1 [Losonczy 2011, Andreoli 2009]; high-temperature requirement A-1 [Tang 2009]; PRSS11 [Chamberland 2009]; high-temperature requirement A1 [Urano 2010]; DegP [Chien 2009b]; high temperature requirement A1 [Chien 2009b]; HtrA3 [Beleford 2010]; high-temperature requirement A1 protease [Shiga 2011, Campioni 2010]; high temperature requirement A protease [Clausen 2011]; HtrA1 (isoform) [Clausen 2011]; HtrA2 (isoform) [Clausen 2011]; HtrA3 (isoform) [Clausen 2011]; HTRA4 (isoform) [Clausen 2011]; HTRA4 [Kummari 2019]

Protein in Mus musculus: studied in [Nie 2005, Hadfield 2008, Zhang 2012]; Balb/c mice [Gilicze 2007]; Htra1 (Q9R118) [Ciferri 2015, Ochiai 2019]
Natural substrates and products in Mus musculus: decorin + H2O -> decorin peptide fragments (the small leucine-rich proteoglycan is highly expressed in bone and regulates type I collagen fibril assembly; product: generation of fragments ranging from 150 to 75 kDa) [Hadfield 2008]; fibronectin + H2O -> fibronectin peptide fragments (a major noncollagenous component of mineralized bone matrix; product: generation of fragments ranging from 200 to 150 kDa) [Hadfield 2008]; matrix Gla protein + H2O -> processed matrix Gla protein + 12 kDa peptide (the protein substrate is present in cartilage, bone, and arteries) [Hadfield 2008]; HtrA1 degrades specific matrix-associated proteins, HtrA1 inhibits mineral deposition by osteoblasts, the protease domain and the PDZ domain are essential for the inhibition of osteoblast mineralization by HtrA1, overview [Hadfield 2008]; HtrA is specific for mature mucosal mast cells [Gilicze 2007]
Substrates and products in Mus musculus: beta-casein + H2O -> beta-casein peptide fragments [Hadfield 2008]; decorin + H2O -> decorin peptide fragments (a small leucine-rich proteoglycan, human substrate; product: generation of fragments ranging from 150 to 75 kDa) [Hadfield 2008]; fibronectin + H2O -> fibronectin peptide fragments (human plasma-derived substrate; product: generation of fragments ranging from 200 to 150 kDa) [Hadfield 2008]; matrix Gla protein + H2O -> processed matrix Gla protein + 12 kDa peptide (cleavage of MGP at the C terminus) [Hadfield 2008]; HtrA1 is a secreted multidomain protein with serine protease activity [Hadfield 2008]; osteoprotegerin + H2O -> ? [Ochiai 2019]
Function in Mus musculus: malfunction (HTRA1 knockout mice display reduced blood vessel in retina and upregulation of growth differentiation factor 6) [Zhang 2012]; physiological function (HTRA1 plays a critical role in the regulation of angiogenesis via transforming growth factor-beta signaling) [Zhang 2012]; physiological function (antibody 94,obtained from a human antibody phage display library, forms a distinct macromolecular complex with HtrA1 and inhibits the enzymatic activity of recombinant and native HtrA1 forms. The 246-kDa complex between the HtrA1 catalytic domain trimer and Fab94 has a propeller-like organization with one Fab bound peripherally to each protomer. The antibody binds to the surface-exposed loops B and C of the catalytic domain. The the HtrA1 catalytic domain-IgG94 complex (636 kDa) is a cage-like structure with three centrally located IgG94 molecules coordinating two the HtrA1 catalytic domain trimers and the six active sites pointing into the cavity of the cage. In both complexes, all antigen-recognition regions bind one HtrA1 protomer and all protomers are bound by a antigen-recognition region) [Ciferri 2015]; physiological function (HtrA1 is an osteoprotegerin-degrading enzyme. Inhibitory activity of osteoprotegerin on receptor activator of NF-kappaB ligand RANKL-induced osteoclastogenesis is suppressed by adding HtrA1 in RAW 264.7 cell cultures) [Ochiai 2019]
Expression in Mus musculus: up-regulated (the growth differentiation factor 6 age-related macular degeneration risk allele (rs6982567 A) is associated with 70% increased expression of HTRA1. The HTRA1 age-related macular degeneration risk allele (rs10490924 T) is associated with 94% increased HTRA1 expression) [Zhang 2012]
Source tissue in Mus musculus: decidua (high level of enzyme expression in decidua capsularis specifically at the decidual-trophoblast interface where active involution occurs) [Nie 2005]; embryo [Nie 2005]; placenta [Nie 2005]; trophoblast (HtrA1 especially expressed in giant cells during the early stages of placental development) [Nie 2005]; uterus [Nie 2005]; MC3T3-E1 cell [Hadfield 2008]; mast cell (peritoneal, mucosal, and connective tissue-derived mast cells, the enzyme expression is highly up-regulated during mucosal mast cell differentiation, enzyme levels in mucosal mast cells are much higher compared to connective-tissue-type mast cells, expression and enzyme content analysis, overview) [Gilicze 2007]; osteoclast [Ochiai 2019]; RAW-264.7 cell [Ochiai 2019]
Variants in Mus musculus: downregulation of HtrA1 by siRNA increases osteoblast mineralization, HtrA1 overexpression inhibits osteoblast mineral deposition in vitro and prevents BMP-2-induced mineralization, overview [Hadfield 2008]
Molecular weight in Mus musculus: 42000 Da (Western blot analysis, processed protein) [Nie 2005]; 50000 Da (Western blot analysis, native protein) [Nie 2005]
pH optimum in Mus musculus: 8 (assay at) [Hadfield 2008]
Temperature optimum in Mus musculus: 37 °C (assay at) [Hadfield 2008]
Cloning in Mus musculus: cloning from MC3T3-E1 cells and expression in avian myeloblastosis virus reverse transcriptase and oligo(dT) primers, overexpression in 2T3 osteoblasts and secretion of the recombinant enzyme to the cell culture medium, expression of HtrA1 in 293-EBNA cells using a mammalian episomal expression vector pCEP-His and secretion of recombinant enzyme to the culture medium [Hadfield 2008]
Purification in Mus musculus: recombinant HtrA1 from 293-EBNA cell culture medium partially by ultrafiltration and dialysis [Hadfield 2008]
Application in Mus musculus: medicine (HtrA1 is developmentally regulated in the uterus and trophoblast during placental establishment) [Nie 2005]
Names used in Mus musculus: high temperature requirement factor A [Nie 2005]; HtrA1 [Nie 2005, Hadfield 2008, Ciferri 2015]; HtrA [Gilicze 2007, Zhang 2012]; high-temperature requirement A protease [Zhang 2012]

Protein in Streptococcus pneumoniae: studied in [Sebert 2005, Kochan 2013, Cassone 2012]; strain TIGR4 [Fan 2010]
Substrates and products in Streptococcus pneumoniae: beta-casein + H2O -> ? [Sebert 2005, Cassone 2012]; competence-stimulating peptide CSP-1 + H2O -> ? (enzyme HtrA constitutes the primary extracytoplasmic competence-stimulating peptide-degrading activity in cultures of Streptococcus pneumoniae. Both substrate isoforms CSP-1 and CSP-2 interact with HtrA with similar efficiencies; product: cleavage predominantly follows residue Phe8 of the CSP-1 isoform of the peptide within its central hydrophobic patch) [Cassone 2012]; competence-stimulating peptide CSP-2 + H2O -> ? (enzyme HtrA constitutes the primary extracytoplasmic competence-stimulating peptide-degrading activity in cultures of Streptococcus pneumoniae. Both substrate isoforms CSP-1 and CSP-2 interact with HtrA with similar efficiencies) [Cassone 2012]; CSP-1 FRET peptide + H2O -> ? (reporter peptide with incorporation of a QSY-7 quencher and a Cys(Alexa488) fluorophore at theN-erminus andC-terminus of CSP-1, respectively) [Cassone 2012]; enzyme displays a preference for substrates with non-polar residues at the P1 site [Cassone 2012]
Activators (+) in Streptococcus pneumoniae: IPTG [Sebert 2005]
Inhibitors (-) in Streptococcus pneumoniae: rHtrA-mediated decline in transformation efficiency can not be corrected with excess competence-stimulating peptide [Sebert 2005]
KM in Streptococcus pneumoniae: 0.0000247 mM for CSP-1 FRET peptide (pH 7.4, 37°C) [Cassone 2012]
Function in Streptococcus pneumoniae: physiological function (HtrA is involved in the ability of the pneumococcus to grow at high temperature, to resist oxidative stress and control the bacteriocin activity) [Fan 2010]; physiological function (HtrA mutants stimulate the blp locus which is responsible for the regulation and secretion of pneumococcal bacteriocins at lower cell density and to a greater extent than strains expressing wild-type HtrA. This effect is not due to direct proteolytic degradation of secreted pheromone by the protease, but instead is a result of HtrA-mediated disruption of peptide processing and secretion. HtrA restricts pneumocin production to high cell density by limiting the rate of accumulation of BlpC, a p eptide pheromone involved in quorum sensing, in the environment. HtrA does not interfere with the ability of a strain to sense environmental pheromones) [Kochan 2013]
Localisation in Streptococcus pneumoniae: cell surface [Sebert 2005]
Variants in Streptococcus pneumoniae: mutant P1149 containing an insertion deletion mutation in the caiRH locus resulting in substantially lower HtrA expression [Sebert 2005]; S234A (mutant P1386, release of competence inhibition when mutant P1388 is present alone) [Sebert 2005]; T230P (mutant P1388 with ciaH mutation) [Sebert 2005]; S234A (catalytic site variant) [Cassone 2012]
Molecular weight in Streptococcus pneumoniae: 45000 Da (SDS-PAGE with coomassie staining) [Sebert 2005]
Cloning in Streptococcus pneumoniae: expression in Escherichia coli as an IPTG-inducible, recombinant protein having both N-terminal and C-terminal His6-tags [Sebert 2005]; expressed in Escherichia coli BL21 cells [Fan 2010]; expression in Escherichia coli [Cassone 2012]
Purification in Streptococcus pneumoniae: by Ni affinity chromatography [Sebert 2005]; HisTrap column chromatography, gel filtration [Fan 2010]
Application in Streptococcus pneumoniae: regulatory role for pneumococcal HtrA in modulating the activity of a two-component signaling system that controls the development of genetic competence [Sebert 2005]
Names used in Streptococcus pneumoniae: HtrA protease [Sebert 2005]; serine protease [Sebert 2005]; DegP [Fan 2010]; Do protease [Fan 2010]; high-temperature requirement A [Fan 2010]; HtrA [Fan 2010, Kochan 2013]

Protein in Helicobacter pylori: studied in [Hoy 2010, Clausen 2011]; htrA (B5Z6H5) [Neddermann 2019]; Q9ZM18 [Zarzecka 2019]
Natural substrates and products in Helicobacter pylori: E-cadherin + H2O -> 85 kDa N-terminal fragment + 40 kDa C-terminal fragment (selective substrate) [Hoy 2010]; Fibronectin + H2O -> ? (selective substrate) [Hoy 2010]; E-cadherin + H2O -> ? [Clausen 2011]
Substrates and products in Helicobacter pylori: casein + H2O -> ? [Hoy 2010]; the enzyme does not cleave recombinant immunoglobulin A, epidermal growth factor receptor or junctional adhesion molecule [Hoy 2010]; beta-casein + H2O -> ? [Zarzecka 2019]; enzyme cuts preferentially after valine at P1, with serine, leucine and isoleucine in decreasing order of preference. No substrate: native lysozyme [Zarzecka 2019]; reduced lysozyme + H2O -> ? [Zarzecka 2019]
Inhibitors (-) in Helicobacter pylori: HpHtrA inhibitor (small-molecule inhibitor that completely blocks E-cadherin cleavage by HtrA at 0.03 mM) [Hoy 2010]
Function in Helicobacter pylori: physiological function (HtrA is a secreted virulence factor from Helicobacter pylori, which cleaves the ectodomain of E-cadherin. the E-cadherin shedding disrupts epithelial barrier functions allowing Helicobacter pylori to access the intercellular space) [Hoy 2010]; physiological function (HtrA acts as chaperone and protease) [Clausen 2011]; physiological function (over a period of 8 h, actively dividing Helicobacter pylori cells secrete HtrA at a similar rate, on average about 9600 HtrA molecules per cell. The amount of secreted HtrA is relatively constant during logarithmic growth in liquid culture, with only a slight increase by a factor of 1.5 over time. In the presence of eukaryotic host cells, the amount of HtrA secreted per bacterium remaines also constant, but the overall secretion level is reduced) [Neddermann 2019]; physiological function (a HtrA knockout strain shows increased sensitivity to stress such as elevated temperature, pH and osmotic shock, as well as treatment with puromycin) [Zarzecka 2019]
Variants in Helicobacter pylori: S221A (loss of catalytic activity) [Zarzecka 2019]
Subunits in Helicobacter pylori: x * 50000, SDS-PAGE [Hoy 2010]
Molecular weight in Helicobacter pylori: 50000 Da (x * 50000, SDS-PAGE) [Hoy 2010]
pH optimum in Helicobacter pylori: 6-6.5 [Zarzecka 2019]
pH range in Helicobacter pylori: 5.5-7 [Zarzecka 2019]
Temperature optimum in Helicobacter pylori: 70-75 °C [Zarzecka 2019]
Thermal stability in Helicobacter pylori: 85 °C (melting temperature above 85°C, melting temepratures at pH 5.5, 6.5, or 8.0 are similar) [Zarzecka 2019]
Cloning in Helicobacter pylori: expression in Escherichia coli [Neddermann 2019, Zarzecka 2019]
Purification in Helicobacter pylori: recombinant enzyme. Comparison of the protein from Helicobacter pylori strains 26695, J99 and N6 [Zarzecka 2019]
Names used in Helicobacter pylori: high-temperature requirement A protease [Hoy 2010]; HtrA [Hoy 2010, Neddermann 2019]; high temperature requirement A protease [Clausen 2011]; HtrA1 (isoform) [Clausen 2011]

Protein in Escherichia coli K-12: degP (P0C0V0) [Subrini 2009]; degQ (P39099) [Malet 2012]
Natural substrates and products in Escherichia coli K-12: outer membrane protein + H2O -> ? [Subrini 2009]; the enzyme shows chaperone-like activity with substrate lysozyme, and protease activity. The PDZ domains are needed for DegQ chaperone activity. Up to six lysozyme substrates bind inside the DegQ dodecamer cage, binding of a well-ordered lysozyme to four DegQ protomers, overview [Malet 2012]
Substrates and products in Escherichia coli K-12: beta-casein + H2O -> ? [Malet 2012]
Activators (+) in Escherichia coli K-12: cardiolipin (enhances DegP proteolytic activity at high temperatures) [Subrini 2009]; phosphatidyl glycerol (enhances DegP proteolytic activity at high temperatures) [Subrini 2009]
Function in Escherichia coli K-12: physiological function (DegP is a periplasmic heat-shock protein and a key component of protein quality control in the bacterial envelope. DegP along with the Skp chaperone functions to rescue outer membrane proteins that escape recognition by SurA. At temperatures below 28°C, DegP is able to protect misfolded proteins from forming aggregates, whereas at temperatures above 30°C, misfolded proteins are efficiently degraded by DegP) [Subrini 2009]; evolution (the enzyme belongs to the HtrA protein family combines chaperone and protease activities and is essential for protein quality control in many organisms. HtrA proteins are composed of a chymotrypsin-like protease domain and one (DegS, HTRA1, HTRA2) or two PDZ domains (DegP, DegQ)) [Malet 2012]; enzyme structure analysis of the 12 and 24mer states in complex with model substrates, overview. DegQ PDZ domains are located adjacent to substrate density and their presence is required for chaperone activity [Malet 2012]
Localisation in Escherichia coli K-12: periplasm [Subrini 2009, Malet 2012]
Variants in Escherichia coli K-12: S210A (proteolytically inactive) [Subrini 2009]; S187A (a proteolytically inactive hexameric enzyme mutant) [Malet 2012]
Subunits in Escherichia coli K-12: homooligomer (DegP of Escherichia coli assembles into large homooligomers with an internal cavity combining both chaperone and protease activity) [Subrini 2009]; dodecamer (12 * 44835, mass spectrometry) [Malet 2012]; hexamer (6 * 44835, mass spectrometry) [Malet 2012]; DegQ changes its oligomeric state from hexamers to either 12 or 24mers depending on the concentration of unfolded substrate, DegQ forms 12mers in the absence of substrate at acidic pH, enzyme structure analysis of the 12 and 24mer states in complex with model substrates, overview. The polypeptides are probably cooperatively bound by PDZ1 and protease domains [Malet 2012]; tetracosamer (24 * 44835, mass spectrometry) [Malet 2012]
Molecular weight in Escherichia coli K-12: 44835 Da (12 * 44835, mass spectrometry) [Malet 2012]; 44835 Da (24 * 44835, mass spectrometry) [Malet 2012]; 44835 Da (6 * 44835, mass spectrometry) [Malet 2012]; 44840 Da (enzyme monomer, mass spectrometry) [Malet 2012]; 270100 Da (enzyme dodecamer, mass spectrometry) [Malet 2012]; 553100 Da (enzyme tetracosamer, mass spectrometry) [Malet 2012]
Crystal structure in Escherichia coli K-12: structure determination and analysis of the 24meric enzyme with complexed substrate beta-casein, cryo-electron microscopy images and three-dimensional structures, overview [Malet 2012]
Names used in Escherichia coli K-12: DegP [Subrini 2009]; HtrA [Subrini 2009]; DegQ [Malet 2012]

References:
[Clausen 2002] Clausen, T.; Southan, C.; Ehrmann, M. The HtrA family of proteases: implications for protein composition and cell fate (2002), Mol. Cell, 10, 443-455.
[Nie 2005] Nie, G.; Li, Y.; Salamonsen, L.A. Serine protease HtrA1 is developmentally regulated in trophoblast and uterine decidual cells during placental formation in the mouse (2005), Dev. Dyn., 233, 1102-1109.
[Sebert 2005] Sebert, M.E.; Patel, K.P.; Plotnick, M.; Weiser, J.N. Pneumococcal HtrA protease mediates inhibition of competence by the CiaRH two-component signaling system (2005), J. Bacteriol., 187, 3969-3979.
[De Luca 2004] De Luca, A.; De Falco, M.; Fedele, V.; Cobellis, L.; Mastrogiacomo, A.; Laforgia, V.; Tuduce, I.L.; Campioni, M.; Giraldi, D.; Paggi, M.G.; Baldi, A. The serine protease HtrA1 is upregulated in the human placenta during pregnancy (2004), J. Histochem. Cytochem., 52, 885-892.
[Grau 2006] Grau, S.; Richards, P.J.; Kerr, B.; Hughes, C.; Caterson, B.; Williams, A.S.; Junker, U.; Jones, S.A.; Clausen, T.; Ehrmann, M. The role of human HtrA1 in arthritic disease (2006), J. Biol. Chem., 281, 6124-6129.
[Hadfield 2008] Hadfield, K.D.; Rock, C.F.; Inkson, C.A.; Dallas, S.L.; Sudre, L.; Wallis, G.A.; Boot-Handford, R.P.; Canfield, A.E. HtrA1 inhibits mineral deposition by osteoblasts. Requirement for the protease and PDZ domains (2008), J. Biol. Chem., 283, 5928-5938.
[Chien 2006] Chien, J.; Aletti, G.; Baldi, A.; Catalano, V.; Muretto, P.; Keeney, G.L.; Kalli, K.R.; Staub, J.; Ehrmann, M.; Cliby, W.A.; Lee, Y.K.; Bible, K.C.; Hartmann, L.C.; Kaufmann, S.H.; Shridhar, V. Serine protease HtrA1 modulates chemotherapy-induced cytotoxicity (2006), J. Clin. Invest., 116, 1994-2004.
[Gilicze 2007] Gilicze, A.; Kohalmi, B.; Pocza, P.; Keszei, M.; Jaeger, J.; Gorbe, E.; Papp, Z.; Toth, S.; Falus, A.; Wiener, Z. HtrA1 is a novel mast cell serine protease of mice and men (2007), Mol. Immunol., 44, 2961-2968.
[Balakrishnan 2009] Balakrishnan, M.P.; Cilenti, L.; Mashak, Z.; Popat, P.; Alnemri, E.S.; Zervos, A.S. THAP5 is a human cardiac-specific inhibitor of cell cycle that is cleaved by the proapoptotic Omi/HtrA2 protease during cell death (2009), Am. J. Physiol. Heart Circ. Physiol., 297, H643-H653.
[Narkiewicz 2009] Narkiewicz, J.; Lapinska-Szumczyk, S.; Zurawa-Janicka, D.; Skorko-Glonek, J.; Emerich, J.; Lipinska, B. Expression of human HtrA1, HtrA2, HtrA3 and TGF-beta1 genes in primary endometrial cancer (2009), Oncol. Rep., 21, 1529-1537.
[Losonczy 2011] Losonczy, G.; Fekete, A.; Voko, Z.; Takacs, L.; Kaldi, I.; Ajzner, E.; Kasza, M.; Vajas, A.; Berta, A.; Balogh, I. Analysis of complement factor H Y402H, LOC387715, HTRA1 polymorphisms and ApoE alleles with susceptibility to age-related macular degeneration in Hungarian patients (2011), Acta Ophthalmol., 89, 255-262.
[Andreoli 2009] Andreoli, M.T.; Morrison, M.A.; Kim, B.J.; Chen, L.; Adams, S.M.; Miller, J.W.; DeAngelis, M.M.; Kim, I.K. Comprehensive analysis of complement factor H and LOC387715/ARMS2/HTRA1 variants with respect to phenotype in advanced age-related macular degeneration (2009), Am. J. Ophthalmol., 148, 869-874.
[Tang 2009] Tang, N.P.; Zhou, B.; Wang, B.; Yu, R.B. HTRA1 promoter polymorphism and risk of age-related macular degeneration: a meta-analysis (2009), Ann. Epidemiol., 19, 740-745.
[Fan 2010] Fan, K.; Zhang, J.; Shang, Q.; Tu, X. 1H, 13C and 15N resonance assignment of the PDZ domain of HtrA from Streptococcus pneumoniae (2010), Biomol. NMR Assign., 4, 79-82.
[He 2010] He, X.; Ota, T.; Liu, P.; Su, C.; Chien, J.; Shridhar, V. Downregulation of HtrA1 promotes resistance to anoikis and peritoneal dissemination of ovarian cancer cells (2010), Cancer Res., 70, 3109-3118.
[Subrini 2009] Subrini, O.; Betton, J.M. Assemblies of DegP underlie its dual chaperone and protease function (2009), FEMS Microbiol. Lett., 296, 143-148.
[An 2010] An, E.; Sen, S.; Park, S.K.; Gordish-Dressman, H.; Hathout, Y. Identification of novel substrates for the serine protease HTRA1 in the human RPE secretome (2010), Invest. Ophthalmol. Vis. Sci., 51, 3379-3386.
[Chamberland 2009] Chamberland, A.; Wang, E.; Jones, A.R.; Collins-Racie, L.A.; LaVallie, E.R.; Huang, Y.; Liu, L.; Morris, E.A.; Flannery, C.R.; Yang, Z. Identification of a novel HtrA1-susceptible cleavage site in human aggrecan: evidence for the involvement of HtrA1 in aggrecan proteolysis in vivo (2009), J. Biol. Chem., 284, 27352-27359.
[Urano 2010] Urano, T.; Narusawa, K.; Kobayashi, S.; Shiraki, M.; Horie-Inoue, K.; Sasaki, N.; Hosoi, T.; Ouchi, Y.; Nakamura, T.; Inoue, S. Association of HTRA1 promoter polymorphism with spinal disc degeneration in Japanese women (2010), J. Bone Miner. Metab., 28, 220-226.
[Chien 2009a] Chien, J.; He, X.; Shridhar, V. Identification of tubulins as substrates of serine protease HtrA1 by mixture-based oriented peptide library screening (2009), J. Cell. Biochem., 107, 253-263.
[Huston 2010] Huston, W.M.; Armitage, C.W.; Lawrence, A.; Gloeckl, S.; Bell, S.J.; Debattista, J.; Allan, J.A.; Timms, P.; Timms, P. HtrA, RseP, and Tsp proteins do not elicit a pathology-related serum IgG response during sexually transmitted infection with Chlamydia trachomatis (2010), J. Reprod. Immunol., 85, 168-171.
[Chien 2009b] Chien, J.; Ota, T.; Aletti, G.; Shridhar, R.; Boccellino, M.; Quagliuolo, L.; Baldi, A.; Shridhar, V. Serine protease HtrA1 associates with microtubules and inhibits cell migration (2009), Mol. Cell. Biol., 29, 4177-4187.
[Yang 2010] Yang, Z.; Tong, Z.; Chen, Y.; Zeng, J.; Lu, F.; Sun, X.; Zhao, C.; Wang, K.; Davey, L.; Chen, H.; London, N.; Muramatsu, D.; Salasar, F.; Carmona, R.; Kasuga, D.; Wang, X.; Bedell, M.; Dixie, M.; Zhao, P.; Yang, R.; Gibbs, D.; Liu, X.; Li, Y.; Li, C.; Li, Y.; Campochiaro, B.; Constantine, R.; Zack, D.J.; Campochirao, P.; Yinbin, F.; Li, D.Y.; Katsanis, N.; Zhang, K. Genetic and functional dissection of HTRA1 and LOC387715 in age-related macular degeneration (2010), PLoS Genet., 6, e1000836.
[Beleford 2010] Beleford, D.; Liu, Z.; Rattan, R.; Quagliuolo, L.; Boccellino, M.; Baldi, A.; Maguire, J.; Staub, J.; Molina, J.; Shridhar, V. Methylation induced gene silencing of HtrA3 in smoking-related lung cancer (2010), Clin. Cancer Res., 16, 398-409.
[Hoy 2010] Hoy, B.; Loewer, M.; Weydig, C.; Carra, G.; Tegtmeyer, N.; Geppert, T.; Schroeder, P.; Sewald, N.; Backert, S.; Schneider, G.; Wessler, S. Helicobacter pylori HtrA is a new secreted virulence factor that cleaves E-cadherin to disrupt intercellular adhesion (2010), EMBO Rep., 11, 798-804.
[Shiga 2011] Shiga, A.; Nozaki, H.; Yokoseki, A.; Nihonmatsu, M.; Kawata, H.; Kato, T.; Koyama, A.; Arima, K.; Ikeda, M.; Katada, S.; Toyoshima, Y.; Takahashi, H.; Tanaka, A.; Nakano, I.; Ikeuchi, T.; Nishizawa, M.; Onodera, O. Cerebral small-vessel disease protein HTRA1 controls the amount of TGF-beta1 via cleavage of proTGF-beta1 (2011), Hum. Mol. Genet., 20, 1800-1810.
[Zhang 2012] Zhang, L.; Lim, S.L.; Du, H.; Zhang, M.; Kozak, I.; Hannum, G.; Wang, X.; Ouyang, H.; Hughes, G.; Zhao, L.; Zhu, X.; Lee, C.; Su, Z.; Zhou, X.; Shaw, R.; Geum, D.; Wei, X.; Zhu, J.; Ideker, T.; Oka, C.; Wang, N.; Yang, Z.; Shaw, P.X.; Zhang, K. HTRA1 regulates angiogenesis through TGF-beta family member GDF6 (2012), J. Biol. Chem., 287, 1520-1526.
[Campioni 2010] Campioni, M.; Severino, A.; Manente, L.; Tuduce, I.L.; Toldo, S.; Caraglia, M.; Crispi, S.; Ehrmann, M.; He, X.; Maguire, J.; De Falco, M.; De Luca, A.; Shridhar, V.; Baldi, A. The serine protease HtrA1 specifically interacts and degrades the tuberous sclerosis complex 2 protein (2010), Mol. Cancer Res., 8, 1248-1260.
[Clausen 2011] Clausen, T.; Kaiser, M.; Huber, R.; Ehrmann, M. HTRA proteases: regulated proteolysis in protein quality control (2011), Nat. Rev. Mol. Cell Biol., 12, 152-162.
[Kochan 2013] Kochan, T.J.; Dawid, S. The HtrA protease of Streptococcus pneumoniae controls density-dependent stimulation of the bacteriocin blp locus via disruption of pheromone secretion (2013), J. Bacteriol., 195, 1561-1572.
[Tennstaedt 2012] Tennstaedt, A.; Poepsel, S.; Truebestein, L.; Hauske, P.; Brockmann, A.; Schmidt, N.; Irle, I.; Sacca, B.; Niemeyer, C.M.; Brandt, R.; Ksiezak-Reding, H.; Tirniceriu, A.L.; Egensperger, R.; Baldi, A.; Dehmelt, L.; Kaiser, M.; Huber, R.; Clausen, T.; Ehrmann, M. Human high temperature requirement serine protease A1 (HTRA1) degrades tau protein aggregates (2012), J. Biol. Chem., 287, 20931-20941.
[Cassone 2012] Cassone, M.; Gagne, A.L.; Spruce, L.A.; Seeholzer, S.H.; Sebert, M.E. The HtrA protease from Streptococcus pneumoniae digests both denatured proteins and the competence-stimulating peptide (2012), J. Biol. Chem., 287, 38449-38459.
[Malet 2012] Malet, H.; Canellas, F.; Sawa, J.; Yan, J.; Thalassinos, K.; Ehrmann, M.; Clausen, T.; Saibil, H.R. Newly folded substrates inside the molecular cage of the HtrA chaperone DegQ (2012), Nat. Struct. Mol. Biol., 19, 152-157.
[Ciferri 2015] Ciferri, C.; Lipari, M.T.; Liang, W.C.; Estevez, A.; Hang, J.; Stawicki, S.; Wu, Y.; Moran, P.; Elliott, M.; Eigenbrot, C.; Katschke, K.J.; van Lookeren Campagne, M.; Kirchhofer, D. The trimeric serine protease HtrA1 forms a cage-like inhibition complex with an anti-HtrA1 antibody (2015), Biochem. J., 472, 169-181 .
[Kummari 2019] Kummari, R.; Dutta, S.; Chaganti, L.K.; Bose, K. Discerning the mechanism of action of HtrA4 a serine protease implicated in the cell death pathway (2019), Biochem. J., 476, 1445-1463 .
[Neddermann 2019] Neddermann, M.; Backert, S. How many protein molecules are secreted by single Helicobacter pylori cells Quantification of serine protease HtrA (2019), Cell. Microbiol., 21, e13022 .
[Ochiai 2019] Ochiai, N.; Nakachi, Y.; Yokoo, T.; Ichihara, T.; Eriksson, T.; Yonemoto, Y.; Kato, T.; Ogata, H.; Fujimoto, N.; Kobayashi, Y.; Udagawa, N.; Kaku, S.; Ueki, T.; Okazaki, Y.; Takahashi, N.; Suda, T. Murine osteoclasts secrete serine protease HtrA1 capable of degrading osteoprotegerin in the bone microenvironment (2019), Commun. Biol., 2, 86 .
[Zarzecka 2019] Zarzecka, U.; Modrak-Wojcik, A.; Figaj, D.; Apanowicz, M.; Lesner, A.; Bzowska, A.; Lipinska, B.; Zawilak-Pawlik, A.; Backert, S.; Skorko-Glonek, J. Properties of the HtrA protease from bacterium Helicobacter pylori whose activity is indispensable for growth under stress conditions (2019), Front. Microbiol., 10, 961 .
[Sanz Munoz 2018] Sanz Munoz, S.; Li, H.; Ruberu, K.; Chu, Q.; Saghatelian, A.; Ooi, L.; Garner, B. The serine protease HtrA1 contributes to the formation of an extracellular 25-kDa apolipoprotein E fragment that stimulates neuritogenesis (2018), J. Biol. Chem., 293, 4071-4084 .
[Poepsel 2015] Poepsel, S.; Sprengel, A.; Sacca, B.; Kaschani, F.; Kaiser, M.; Gatsogiannis, C.; Raunser, S.; Clausen, T.; Ehrmann, M. Determinants of amyloid fibril degradation by the PDZ protease HTRA1 (2015), Nat. Chem. Biol., 11, 862-869 .